A KEGG ortholog group

[Functional classification]
  KEGG Orthology (KO) > Not Included in Pathway or Brite > Poorly characterized > Function unknown

This ortholog is uncharacterized protein.
KEGG ortholog K09932

[Genes in model organisms]
  Pseudomonas aeruginosa PAO1: PA3436
  Synechocystis sp. PCC 6803: slr1162

[Cross-references]
  COG: COG3224
